PUS6 (SGD:S000003401)
GO-CAM causal activity model. Organism: Saccharomyces cerevisiae S288C.

Annotated activities:
- PUS6 acts in tRNA pseudouridine synthesis [PMID 11406626]
- PUS6 has pseudouridine synthase activity [PMID 11406626]
Other statements:
- PUS6 (located in cytoplasm) [PMID 11406626]
- PUS6 (located in mitochondrion) [PMID 11406626]